A human disease entry

## Pathogens
- Sarcocystis

Name of this disease: Sarcocystosis
KEGG disease H02373
Category: Parasitic infectious disease

Sarcocystosis is an infectious disease caused by species of Sarcocystis, an intracellular protozoan parasite. Sarcocystis was first reported in 1843. Humans can serve as definitive hosts, with intestinal sarcocystosis for two species acquired from eating undercooked meat: Sarcocystis hominis, from beef, and Sarcocystis suihominis, from pork. Humans may also serve intermediate hosts for non-human Sarcocystis spp. after the accidental ingestion of oocysts. This ingestion leads to muscular sarcocystosis.

## Classification
- Human diseases in ICD-11 classification > 01 Certain infectious or parasitic diseases > Gastroenteritis or colitis of infectious origin > Protozoal intestinal infections > 1A34  Sarcocystosis
- Genome-based classification of infectious diseases > Parasitic infections (protists) > Infections caused by Alveolates

## Comment
- Sarcocystis requires two hosts to maintain its life cycle: an intermediate host, in which cysts (sarcocysts) containing infectious zoites infect the muscles, and a definitive host that ingests the cysts, becomes infected with intestinal-stage parasites, and excretes oocysts or sporocysts into the environment.

## Cross-references
- ICD-11: 1A34
- MeSH: D012523

## References
- Fayer R et al. Human infections with Sarcocystis species. Clin Microbiol Rev 28:295-311 (2015) doi:10.1128/CMR.00113-14
- Meyers WM et al. Topics On The Pathology Of Protozoan And Invasive Arthropod Diseases Armed Forces Institute of Pathology, Washington, DC (2011)
- Ryan ET et al. Hunter's Tropical Medicine and Emerging Infectious Diseases (Tenth Edition) Elsevier (2020)
